C1b-C2b:*-*:C1c+C6a-C2b+C6a; C1c-C2b:N1a-*:C1b+C6a-C2b+C6a
KEGG reaction class RC00316 (atom-type changes at the reaction centre, the different atoms and the matched atoms)

## Substrate-product pairs
- L-Aspartate / Fumarate

## Reactions
- L-Aspartate <=> Fumarate + Ammonia (R00490)

## Pathways
- Alanine, aspartate and glutamate metabolism (rn00250)
- Metabolic pathways (rn01100)

## Orthologs
- aspartate ammonia-lyase [EC:4.3.1.1] (K01744)
